# ptsHI-crr

Organism: Escherichia coli K-12 MG1655
Source: RegulonDB 14.5
Location: 2533764-2536343, forward strand
Promoter sequences: the transcription start is the capital letter

Genes in order:
1. ptsH (b2415): phosphocarrier protein HPr
2. ptsI (b2416): PTS enzyme I
3. crr (b2417): Enzyme IIAGlc

Transcription units:
- ptsH, ptsI, crr, from promoter ptsHp (sigma32), start -263 from ptsH, sequence tcaaactttcgcccctcctggcattgattcagcctgtcggaactggtatttaaccagactAattattttgatgcgcgaaat; activated by CRP-cyclic-AMP; repressed by NagC, Mlc; ends at a mapped terminator. Strong evidence, PMID 2457575, 2960675, 7852310, 23274360, 21272324, 12754220, 15252051.
- crr, from promoter crrpI (sigma38), start -224 from crr, sequence aggcaaatggactggcatgtgtggtgagcttgctggcgatgaacgtgctacacttctgttGctggggatgggtctggacga; ends at a mapped terminator. Strong evidence, PMID 2457575, 12754220.
- crr, from promoter crrp2, start -354 from crr, sequence gcaccaatgatttaacgcagtacactctggcagttgaccgtggtaatgatatgatttcacAcctttaccagccaatgtcac; ends at a mapped terminator. Strong evidence, PMID 2457575, 12754220.
- ptsH, ptsI, crr, from promoter ptsHp4 (sigma70), start -263 from ptsH, sequence tcaaactttcgcccctcctggcattgattcagcctgtcggaactggtatttaaccagactAattattttgatgcgcgaaat; activated by CRP-cyclic-AMP; repressed by NagC, Mlc; ends at a mapped terminator. Strong evidence, PMID 2457575, 2960675, 7852310, 23274360, 21272324, 12754220, 15252051.
- ptsH, ptsI, crr, from promoter ptsHp5 (sigma32), start -266 from ptsH, sequence gcttcaaactttcgcccctcctggcattgattcagcctgtcggaactggtatttaaccagActaattattttgatgcgcga; activated by CRP-cyclic-AMP; repressed by NagC; ends at a mapped terminator. Strong evidence, PMID 2457575, 2960675, 7852310, 23274360, 21272324, 12754220, 15252051.
- ptsH, ptsI, crr, from promoter ptsHp3, start -257 from ptsH, sequence tttcgcccctcctggcattgattcagcctgtcggaactggtatttaaccagactaattatTttgatgcgcgaaattaatcg; repressed by NagC; ends at a mapped terminator. Strong evidence, PMID 2457575, 2960675, 7852310, 23274360, 21272324, 12754220, 15252051.
- ptsH, ptsI, crr, from promoter ptsHp2 (sigma70), start -163 from ptsH, sequence caaagctgaatcgattttatgatttggttcaattcttcctttagcggcataatgtttaatGacgtacgaaacgtcagcggt; activated by Cra; repressed by CRP-cyclic-AMP; ends at a mapped terminator. Strong evidence, PMID 2457575, 2960675, 7852310, 23274360, 21272324, 12754220, 15252051.
- ptsH, ptsI, crr, from promoter ptsHp1, start -156 from ptsH, sequence gaatcgattttatgatttggttcaattcttcctttagcggcataatgtttaatgacgtacGaaacgtcagcggtcaacacc; activated by CRP-cyclic-AMP; repressed by Cra; ends at a mapped terminator. Strong evidence, PMID 2457575, 2960675, 7852310, 23274360, 21272324, 12754220, 15252051.
